Automatic matches of the figure's words to Homo sapiens gene names (unchecked): IGF1, FGFR3, IGF1R, PTEN, MST1, EIF4E

Caption: Intracellular signaling pathways regulating growth. PI3K/TOR, Hippo, and MAPK pathways regulate growth by modulating protein translation, cell cycle progression, and apoptosis. Schematic of pathways showing key components. Genes highlighted in red are mutated in human genetic syndromes that manifest growth deficiency or overgrowth. (A) Growth hormone acts systemically through its regulation of IGF-1, which activates phosphotidyl-inosine-3 kinase (PI3K) by binding the IGF-1 receptor (IGF-1R). Subsequent activation of downstream kinases results in increased protein translation and ribosome biosynthesis, leading to cellular growth. The pathway is inhibited by the phosphatase PTEN and integrates multiple other signals, such as nutrient/energy levels, through the master kinase target of rapamycin (TOR). TOR activates the ribosomal S6 kinase and facilitates eIF4E activity to promote translation and transcription initiation. (B) The Hippo pathway restricts growth to control organ size and prevent tissue overgrowth and tumorigenesis. The pathway is currently best defined in Drosophila, where the cell polarity protein Crumbs (Crb) and the protocadherins Fat and Dachsous (Ds) activate Hippo kinase, which in turn activates Warts kinase. The signaling cascade negatively regulates the transcriptional coactivator Yorkie (Yki) by retaining Yki in the cytoplasm. This restricts cell proliferation and promotes cell death, as Yki promotes G1 progression over G0 cell cycle exit through transcriptional up-regulation of Cyclin E (CycE) and the E2F transcription factor. Yki also has an anti-apoptotic effect by inducing inhibitor of apoptosis protein (IAP). The core pathway is conserved in mammals: Mst1/2 (Hippo), Lats (Warts), and Yap (Yki). Homologs to Fat and Ds or the target gene bantam have not yet been identified in mammals. (C) The MAPK (ERK) signaling cascade transduces mitogen signals, driving cellular proliferation by promoting G1-to-S-phase progression (). Downstream, ERK kinase activates the proproliferative transcription factors Myc and E2F as well as decreases levels of the cyclin-dependent kinase inhibitors p21 and p27. Rather than being entirely discrete signaling pathways, these three signaling pathways (A–C) overlap; for instance, Akt inhibits Hippo activity, while ERK phosphorylates, and thus activates, TOR.
Paper: Mechanisms and pathways of growth failure in primordial dwarfism. Anna Klingseisen, et al. Genes Dev. 2011 Oct 1;25(19):2011-2024. PMC3197200, F2
Pathway figure: Intracellular signaling pathways regulating growth
